MNXR129528: alpha-glucosidase

Reaction: maltopentaose + H2O = alpha-maltotetraose + beta-D-glucose
Mass and charge balanced.
Compounds:
- maltopentaose (MNXM1092277; chebi:62006), C30H52O26, charge 0, SMILES O=C[C@H](O)[C@@H](O)[C@H](O[C@H]1O[C@H](CO)[C@@H](O[C@H]2O[C@H](CO)[C@@H](O[C@H]3O[C@H](CO)[C@@H](O[C@H]4O[C@H](CO)[C@@H](O)[C@H](O)[C@H]4O)[C@H](O)[C@H]3O)[C@H](O)[C@H]2O)[C@H](O)[C@H]1O)[C@H](O)CO
- H2O (WATER; mnx:WATER), H2O, charge 0, SMILES [H]O[H]
- alpha-maltotetraose (MNXM1104617; chebi:61988), C24H42O21, charge 0, SMILES OC[C@H]1O[C@H](O[C@H]2[C@H](O)[C@@H](O)[C@@H](O[C@H]3[C@H](O)[C@@H](O)[C@@H](O[C@H]4[C@H](O)[C@@H](O)[C@@H](O)O[C@@H]4CO)O[C@@H]3CO)O[C@@H]2CO)[C@H](O)[C@@H](O)[C@@H]1O
- beta-D-glucose (MNXM1364060; chebi:15903), C6H12O6, charge 0, SMILES OC[C@H]1O[C@@H](O)[C@H](O)[C@@H](O)[C@@H]1O
EC numbers: 3.2.1.20 (alpha-glucosidase); 3.2.1.3 (glucan 1,4-alpha-glucosidase)

The same reaction in each source database:
- SABIO-RK 10219: H2O + Maltopentaose = beta-D-Glucose + Maltotetraose
